L-leucine biosynthesis in Escherichia coli O1:K1 / APEC

Class: Amino-acid biosynthesis

Sub-pathway: L-leucine from 3-methyl-2-oxobutanoate
Step 1 of 4: 2-isopropylmalate synthase, gene leuA (Ecok1_00680), UniProt A1A7C2, EC 2.3.3.13
  3-methyl-2-oxobutanoate + acetyl-CoA + H2O = (2S)-2-isopropylmalate + CoA + H(+) [RHEA:21524]
  Cofactors: Mn(2+)
  Location: Cytoplasm
  Evidence for the pathway: by sequence model
Step 2 of 4: 3-isopropylmalate dehydratase large subunit, gene leuC (Ecok1_00660), UniProt A1A7C0, EC 4.2.1.33
  (2R,3S)-3-isopropylmalate = (2S)-2-isopropylmalate [RHEA:32287]
  Cofactors: [4Fe-4S] cluster
  Evidence for the pathway: by sequence model
Step 2 of 4: 3-isopropylmalate dehydratase small subunit, gene leuD (Ecok1_00650), UniProt A1A7B9, EC 4.2.1.33
  (2R,3S)-3-isopropylmalate = (2S)-2-isopropylmalate [RHEA:32287]
  Evidence for the pathway: by sequence model
